Curated chemical-gene interactions, Comparative Toxicogenomics Database
Organism: organism not stated

The compound results in decreased expression of:
- CCND1 (PMID 14744780)

The compound results in increased expression of protein:
- ICAM1 (PMID 9843720)

The compound results in increased secretion of protein alternative form:
- SCG2 (PMID 9473216)

The compound results in increased expression of mRNA:
- TAC1 (PMID 21294877)

The compound results in increased secretion of protein:
- TAC1 (PMID 19368813)

The compound results in increased activity of:
- TRPV1 (PMID 11930156)

The compound results in increased activity of protein:
- TRPV1 (PMID 14523239)

Interactions in context:
- the compound inhibits the reaction [Tetrachlorodibenzodioxin results in increased activity of AHR protein] (PMID 14646185)
- the compound inhibits the reaction [VEGFA results in increased activity of AKT1 protein] (PMID 14744780)
- [the compound results in decreased expression of CCND1] inhibits the reaction [CDK4 results in increased phosphorylation of RB1 protein] (PMID 14744780)
- EDN1 protein promotes the reaction [the compound results in increased abundance of Calcium] (PMID 19429182)
- the compound inhibits the reaction [VEGFA results in increased activity of PTK2 protein] (PMID 14744780)
- Adenosine Triphosphate promotes the reaction [the compound results in increased activity of TRPV1] (PMID 15469041)
- the compound binds to and results in increased activity of TRPV1 protein (PMID 15536622, 16617338, 17347480)
- the compound promotes the reaction [TRPV1 protein results in increased uptake of Calcium] (PMID 17575321)
- capsazepine inhibits the reaction [the compound promotes the reaction [TRPV1 protein results in increased uptake of Calcium]] (PMID 17575321)
- nordihydrocapsaicin analog inhibits the reaction [the compound results in increased activity of TRPV1 protein] (PMID 18826653)
- Tetradecanoylphorbol Acetate promotes the reaction [the compound results in increased activity of TRPV1 protein] (PMID 14523239)
- Thapsigargin inhibits the reaction [the compound results in increased activity of TRPV1 protein] (PMID 18826653)

Effects on cell and tissue processes:
- the compound results in increased apoptotic DNA fragmentation, in Sensory Receptor Cells (PMID 14550768)
- TRPV1 affects the reaction [the compound results in increased apoptotic DNA fragmentation], in Sensory Receptor Cells (PMID 14550768)
- Bongkrekic Acid inhibits the reaction [the compound results in increased apoptotic process], in Sensory Receptor Cells (PMID 14550768)
- the compound results in increased apoptotic process, in Sensory Receptor Cells (PMID 14550768)
- Cyclosporine inhibits the reaction [the compound results in increased apoptotic process], in Sensory Receptor Cells (PMID 14550768)
- the compound results in decreased electron transport chain, in Cell Line, Transformed, Cell Membrane (PMID 9580328)
- the compound results in increased vasodilation, in Gastric Mucosa, Arterioles (PMID 1590437)

Compound: Capsaicin (MeSH D002211)
